Organism: Homo sapiens

Subunits:
Calcium/calmodulin-dependent protein kinase type II subunit delta (CAMK2D, UniProt Q13557), EC 2.7.11.17. CaM-kinase II (CAMK2) is a prominent kinase in the central nervous system that may function in long-term potentiation and neurotransmitter release
CREB-binding protein (CREBBP, UniProt Q92793), EC 2.3.1.48. Acetylates histones, giving a specific tag for transcriptional activation. Also acetylates non-histone proteins, like NCOA3 and FOXO1. Binds specifically to phosphorylated CREB and enhances its transcriptional activity toward cAMP-responsive genes. Acts as a coactivator of ALX1 in the presence of EP300.
Transcription factor HES-1 (HES1, UniProt Q14469). Transcriptional repressor of genes that require a bHLH protein for their transcription. May act as a negative regulator of myogenesis by inhibiting the functions of MYOD1 and ASH1. Binds DNA on N-box motifs: 5'-CACNAG-3' with high affinity and on E-box motifs: 5'-CANNTG-3' with low affinity (By similarity). May play a role in a functional FA core complex response to DNA cross-link damage, being required for the stability and nuclear localization of FA core complex proteins, as well as for FANCD2 monoubiquitination in response to DNA damage.
Non-POU domain-containing octamer-binding protein (NONO, UniProt Q15233). DNA- and RNA binding protein, involved in several nuclear processes. Binds the conventional octamer sequence in double stranded DNA. Also binds single-stranded DNA and RNA at a site independent of the duplex site. Involved in pre-mRNA splicing, probably as an heterodimer with SFPQ. Interacts with U5 snRNA, probably by binding to a purine-rich sequence located on the 3' side of U5 snRNA stem 1b. The SFPQ-NONO heteromer associated with MATR3 may play a role in nuclear retention of defective RNAs. The SFPQ-NONO heteromer may be involved in DNA unwinding by modulating the function of topoisomerase I/TOP1. The SFPQ-NONO heteromer may be involved in DNA nonhomologous end joining (NHEJ) required for double-strand break repair and V(D)J recombination and may stabilize paired DNA ends. In vitro, the complex strongly stimulates DNA end joining, binds directly to the DNA substrates and cooperates with the Ku70/G22P1-Ku80/XRCC5 (Ku) dimer to establish a functional preligation complex. Nono is involved in transcriptional regulation. The SFPQ-NONO-NR5A1 complex binds to the CYP17 promoter and regulates basal and cAMP-dependent transcriptional avtivity. NONO binds to an enhancer element in long terminal repeats of endogenous intracisternal A particles (IAPs) and activates transcription
Poly [ADP-ribose] polymerase 1 (PARP1, UniProt P09874), EC 2.4.2.30. Involved in the base excision repair (BER) pathway, by catalyzing the poly(ADP-ribosyl)ation of a limited number of acceptor proteins involved in chromatin architecture and in DNA metabolism. This modification follows DNA damages and appears as an obligatory step in a detection/signaling pathway leading to the reparation of DNA strand breaks. Mediates the poly(ADP-ribosyl)ation of APLF and CHFR. Positively regulates the transcription of MTUS1 and negatively regulates the transcription of MTUS2/TIP150. With EEF1A1 and TXK, forms a complex that acts as a T-helper 1 (Th1) cell-specific transcription factor and binds the promoter of IFN-gamma to directly regulate its transcription, and is thus involved importantly in Th1 cytokine production.
Histone acetyltransferase KAT2B (KAT2B, UniProt Q92831), EC 2.3.1.48. Functions as a histone acetyltransferase (HAT) to promote transcriptional activation. Has significant histone acetyltransferase activity with core histones (H3 and H4), and also with nucleosome core particles. Inhibits cell-cycle progression and counteracts the mitogenic activity of the adenoviral oncoprotein E1A. In case of HIV-1 infection, it is recruited by the viral protein Tat. Regulates Tat's transactivating activity and may help inducing chromatin remodeling of proviral genes.
DNA-directed RNA polymerase II subunit RPB1 (POLR2A, UniProt P24928), EC 2.7.7.6; 2.7.7.48. DNA-dependent RNA polymerase catalyzes the transcription of DNA into RNA using the four ribonucleoside triphosphates as substrates. Largest and catalytic component of RNA polymerase II which synthesizes mRNA precursors and many functional non-coding RNAs. Forms the polymerase active center together with the second largest subunit. Pol II is the central component of the basal RNA polymerase II transcription machinery. It is composed of mobile elements that move relative to each other. RPB1 is part of the core element with the central large cleft, the clamp element that moves to open and close the cleft and the jaws that are thought to grab the incoming DNA template. At the start of transcription, a single stranded DNA template strand of the promoter is positioned within the central active site cleft of Pol II. A bridging helix emanates from RPB1 and crosses the cleft near the catalytic site and is thought to promote translocation of Pol II by acting as a ratchet that moves the RNA-DNA hybrid through the active site by switching from straight to bent conformations at each step of nucleotide addition. During transcription elongation, Pol II moves on the template as the transcript elongates. Elongation is influenced by the phosphorylation status of the C-terminal domain (CTD) of Pol II largest subunit (RPB1), which serves as a platform for assembly of factors that regulate transcription initiation, elongation, termination and mRNA processing. Acts as a RNA-dependent RNA polymerase when associated with small delta antigen of Hepatitis delta virus, acting both as a replicate and transcriptase for the viral RNA circular genome.
Proto-oncogene tyrosine-protein kinase Src (SRC, UniProt P12931), EC 2.7.10.2. ATP + a [protein]-L-tyrosine = ADP + a [protein]-L-tyrosine phosphate

Enzyme or complex: CAMK2-delta-MASH1 promoter-coactivator complex